Scheme of proposed signaling pathway used by bradykinin to stimulate proliferation in A498 cells
The bradykinin B2 receptor induces multiple cellular responses leading to the proliferation of human renal carcinoma cell lines. Inga I Kramarenko, et al. Cancer Manag Res. 2012;4:195-205. PMC3421467, F7

Scheme of proposed signaling pathway used by bradykinin to stimulate proliferation in A498 cells. This scheme is described in the Discussion section.Notes: BK stimulates ERK through the B2 receptor-Gq/11pathway, which includes the activation of phospholipase C (PLC) and protein kinase C (PKC), PLC-dependent Ca2+ mobilization, and calmodulin (CaM) activity. BK B2 receptors stimulate NHE1 activity, which is necessary for the ERK-dependent proliferation of A498 cells. The dashed line indicates a putative pathway used by BK to activate NHE upstream of ERK.Abbreviations: BK, bradykinin; ERK, extracellular acidification rate; NHE, Na+/H+ exchange.

Text mining of the figure suggests these Homo sapiens genes: HSPG2, PLCE1, PLCZ1, PLCB1, PLCB2, PLCB3, PLCB4, PLCD1, PLCD3, PLCD4, PLCG1, PLCG2, PRRT2, PRKCA, PRKCB, PRKCD, PRKCE, PRKCG, PRKCH, PRKCI, PRKCQ, PRKCZ, PRKD3, SLC9C1, CALM1, CALM2, CALM3, KRIT1, CAMKMT, EPHB2, MAPK1, MAPK3
